Organism: Homo sapiens
Specific function: Forms with the serine/threonine protein phosphatase CTDNEP1 an active complex which dephosphorylates and may activate LPIN1 and LPIN2. LPIN1 and LPIN2 are phosphatidate phosphatases that catalyze the conversion of phosphatidic acid to diacylglycerol and control the metabolism of fatty acids at different levels. May indirectly modulate the lipid composition of nuclear and/or endoplasmic reticulum membranes and be required for proper nuclear membrane morphology and/or dynamics. May also indirectly regulate the production of lipid droplets and triacylglycerol.
Domains: Tmemb_18A (PF09771)

## Associated metabolites
Diacylglycerol

## Gene Ontology
Biological process: protein localization to nucleus; mitotic nuclear envelope disassembly; lipid metabolic process; positive regulation of triglyceride biosynthetic process; positive regulation of protein dephosphorylation
Cellular component: cytoplasm; cytosol; nuclear membrane; nuclear envelope; Nem1-Spo7 phosphatase complex; integral to membrane

## References
PMID 14702039, PMID 15489334, PMID 17974005, PMID 15616553, PMID 22814378, PMID 22134922

Protein: Nuclear envelope phosphatase-regulatory subunit 1 (gene CNEP1R1, UniProt Q8N9A8, HMDBP12138); also called NEP1-R1, Transmembrane protein 188